A glycan

[Properties]
  Mass: 326.3
  Composition: (LFuc)1 (Man)1

The glycan described above: (LFuc)1 (Man)1
KEGG glycan G10027

[Cross-references]
  CCSD
  GlyTouCan: G74094WL
  JCGGDB: JCGG-STR015113
